A drug group

Class
  Cardiovascular agent

This drug group is Sulfonamide diuretic.
KEGG drug group DG01690

Members
  Thiazide diuretic
  D00650  Bendroflumethiazide (JAN/USP/INN)
  D00654  Hydroflumethiazide (JAN/USP/INN)
  D00340  Hydrochlorothiazide (JP18/USP/INN)  <JP/US>
  DG00268  Chlorothiazide
  D00519  Chlorothiazide (JAN/USP/INN)  <US>
  D03471  Chlorothiazide sodium (USP)  <US>
  D00657  Polythiazide (JAN/USAN/INN)
  D00658  Trichlormethiazide (JP18/USP/INN)  <JP>
  D02061  Cyclopenthiazide (JAN/USAN/INN)
  D00656  Methyclothiazide (JAN/USP/INN)
  D01256  Cyclothiazide (JAN/USAN/INN)
  D07172  Mebutizide (INN)
  D01246  Benzylhydrochlorothiazide (JAN)  <JP>
  D00651  Benzthiazide (JAN/INN)
  D01241  Penflutizide (JAN/INN)
  D01247  Ethiazide (JAN/INN)
  D02453  Flumethiazide (INN)
  D02838  Althiazide (USAN); Altizide (INN)
  D03189  Buthiazide (USAN); Butizide (INN)
  D04033  Epithiazide (USAN); Epitizide (INN)
  D04976  Methalthiazide (USAN)
  Thiazide related diuretic
  D00461  Quinethazone (JAN/INN)
  D02460  Clopamide (USAN/INN)
  D00272  Chlorthalidone (USP); Chlortalidone (JAN/INN)  <US>
  D01877  Mefruside (JP18/USAN/INN)  <JP>
  D01822  Clofenamide (JAN/INN)
  D00431  Metolazone (JAN/USP/INN)  <US>
  D01605  Meticrane (JP18/INN)
  D06341  Xipamide (USAN)
  DG00269  Indapamide
  D00345  Indapamide (JP18/USP)  <JP/US>
  D06401  Indapamide hydrate
  D01436  Clorexolone (JAN/USAN/INN)
  DG00270  Fenquizone
  D04161  Fenquizone (USAN/INN)
  D07955  Fenquizone potassium salt
  D01895  Tripamide (JAN/USAN/INN)
  Furosemide type diuretic
  DG00272  Furosemide
  D00331  Furosemide (JP18/USP/INN)  <JP/US>
  D07999  Sodium furosemide
  D08001  Furosemide diolamine
  DG00273  Torasemide
  D00382  Torsemide (USP); Torasemide (JAN/INN)  <JP/US>
  D08619  Torasemide sodium
  D01323  Azosemide (JP18/USAN/INN)  <JP>
  Piretanide type diuretic
  D00247  Bumetanide (JP18/USP/INN)  <US>
  D01634  Piretanide (JAN/USAN/INN)
  D02478  Disulfamide (BAN)
